1D-myo-inositol (2,3,4) trisphosphate (cpd24658) in ModelSEED biochemistry

formula C6H9O15P3, charge -6, mass 420.0; SMILES O=P([O-])([O-])O[C@@H]1[C@@H](OP(=O)([O-])[O-])[C@H](O)[C@@H](O)[C@H](O)[C@@H]1OP(=O)([O-])[O-]; InChIKey GKDKOMAJZATYAY-PTQMNWPWSA-H

Synonyms: myo-inositol (2,3,4) trisphosphate; D-myo-inositol (2,3,4) trisphosphate; I(2,3,4)P3; Ins(2,3,4)P3

MetaCyc CPD-6782

Formed in:
- H2O + 1D-myo-inositol (1,2,3,4) tetrakisphosphate <=> Phosphate + 1D-myo-inositol (2,3,4) trisphosphate (rxn24281)
Consumed in:
- H2O + 1D-myo-inositol (2,3,4) trisphosphate <=> Phosphate + 1D-myo-inositol (2,4) bisphosphate (rxn24282)